N-acetylmuramate degradation in Escherichia coli O7:K1 (strain IAI39 / ExPEC)

Class: Amino-sugar metabolism

Member: N-acetylmuramic acid 6-phosphate etherase, gene murQ (ECIAI39_2573), UniProt B7NPW4, EC 4.2.1.126
  N-acetyl-D-muramate 6-phosphate + H2O = N-acetyl-D-glucosamine 6-phosphate + (R)-lactate [RHEA:26410]
  Evidence for the pathway: by sequence model
Regulator: HTH-type transcriptional regulator MurR, gene murR (ECIAI39_2572), UniProt B7NPW3
  Function: Represses the expression of the murPQ operon involved in the uptake and degradation of N-acetylmuramic acid (MurNAc). Binds to two adjacent inverted repeats within the operator region. MurNAc 6-phosphate, the substrate of MurQ, is the specific inducer that weakens binding of MurR to the operator.
